dimethylsulfoniopropanoate degradation I (cleavage)

Organisms with evidence: Alcaligenes faecalis M3A, Aspergillus sydowii, Crypthecodinium cohnii, Desulfovibrio acrylicus W218, Dinoroseobacter shibae DFL 12 = DSM 16493, DSMP-degrading bacterium LFR, Emiliania huxleyi, Fulvimarina pelagi HTCC2506, Fusarium lateritium, Labrenzia aggregata IAM 12614, Loktanella vestfoldensis SKA53, Maritimibacter alkaliphilus HTCC2654, Neosiphonia paniculata, Oceanicola batsensis HTCC2597, Oceanimonas doudoroffii, Rhodobacter sphaeroides 2.4.1, Rhodobacter sphaeroides ATCC 17029, Roseovarius nubinhibens ISM, Ruegeria pomeroyi DSS-3, Sulfitobacter sp. EE-36, Sulfitobacter sp. NAS-14.1, Ulva curvata, Vertebrata lanosa, [Clostridium] propionicum
Source: MetaCyc

Reaction steps:
1. dimethylsulfoniopropanoate => H+ + dimethyl sulfide + acrylate (EC 4.4.1.3; DIMETHYLPROPIOTHETIN-DETHIOMETHYLASE-RXN)
   enzyme: dimethylsulfoniopropionate lyase, gene not recorded; inhibited by 3-(methylsulfanyl)propanoate, L-homocysteine
   enzyme: dimethylsulfoniopropionate lyase [Roseovarius nubinhibens], encoded by dddP (ISM_05385)
   enzyme: dimethylsulfoniopropionate lyase [Ruegeria pomeroyi], encoded by dddQ (SPO1596)
   enzyme: dimethylsulfoniopropionate lyase, gene not recorded; activated by glutathione (allosteric)
   enzyme: dimethylsulfoniopropionate lyase [Sulfitobacter sp. EE-36], encoded by dddL (A3SC37)
   enzyme: dimethylsulfoniopropionate lyase, encoded by dddY; located in periplasm (sensu Gram-negative Bacteria)

Genes (4): dddP, dddQ, dddL, dddY

Identifier: PWY-6046
Synonyms: DMSP degradation; dimethylsulfoniopropionate degradation I (cleavage)
Pathway class: Dimethylsulfoniopropanoate Degradation
Expected taxonomic range: Eukaryota; Bacteria
References: PMID 16349475, 13366990, 18237308, 21248856, 16534905, 10473380, 17068264, 16347732, 20378650, 19776768, 15181109, 20045332, 19220400, 20880330, 14004329

Summary:
General Background

Dimethylsulfoniopropionate (DMSP) is an osmolyte of many marine algae and certain plants [PMID 15181109] (see Dimethylsulfoniopropanoate Biosynthesis). Marine phytoplankton synthesize DMSP not only as an osmolyte, but also as a predator deterrent and an antioxidant [PMID 17068264]. DMSP is readily degraded in a variety of biological systems, including bacterial cultures, salt marsh sediments, and seawater samples containing algae and zooplankton [PMID 16347732].

Two main routes are known for DMSP degradation, one leading to formation of dimethyl sulfide (as described in this pathway and in dimethylsulfoniopropanoate degradation II (cleavage)) and the other leading to formation of 3-(methylthio)propanoate (see dimethylsulfoniopropanoate degradation III (demethylation)).

Dimethylsulfide, which is very volatile, is exchanged freely between the ocean and the atmosphere, and is the main natural source of sulfur to the atmosphere. Once in the troposphere, DMS is oxidized to sulfuric and methanesulfonic acids, which attract water and promote cloud formation [Charlson87]. However, most of the DMS in the oceanic environment is degraded biologically (see dimethyl sulfide degradation I).

About This Pathway

The bacterial cleavage of DMSP to DMS and acrylate was described already in 1962 [PMID 14004329]. Since then it has been described in anaerobic bacteria [PMID 14004329], aerobic bacteria [PMID 16534905, 10473380], a heterotrophic dinoflagellate [Kadota68], algae [PMID 13366990], and marine fungi, such as Fusarium lateritium [PMID 16349475].

A dimethylsulfoniopropionate lyase enzyme was initially described from the red alga Vertebrata lanosa [PMID 13366990], and subsequently purified from several other organisms, including the microaerophilic bacterium Alcaligenes faecalis M3A [PMID 16534905], the red alga Neosiphonia paniculata [Nishiguchi95], the green alga Ulva curvata [De96b] and the anaerobic bacterium Desulfovibrio acrylicus W218 [vanderMaarel06].

The first gene encoding such an enzyme was found only in 2008, in the marine bacterium Sulfitobacter sp. EE-36 [PMID 18237308]. When the dddL gene was cloned and expressed in an Escherichia coli strain, it conferred high levels of DMSP-dependent DMS production on the host. Homologues of DddL were found in the marine bacteria Sulfitobacter sp. NAS-14.1, Loktanella vestfoldensis SKA53, Labrenzia aggregata IAM 12614, Dinoroseobacter shibae DFL 12 = DSM 16493, Oceanicola batsensis HTCC2597, Maritimibacter alkaliphilus HTCC2654, and Fulvimarina pelagi HTCC2506, and in the two Rhodobacter strains Rhodobacter sphaeroides 2.4.1 and Rhodobacter sphaeroides ATCC 17029 [PMID 18237308]. The source of the last two strains is not known, but they may be marine as well.

Curiously, several additional genes, dddP, dddQ and dddY, were found to encode unrelated enzymes that possess the same activity [PMID 19220400, 20378650, 20880330, 21248856]. DddP genes were found in many marine bacteria (they are more abundant than the dddL genes in the Global Ocean sampling dataset), as well as some fungi [PMID 19776768] and marine phages [PMID 20045332], while dddQ appears to be limited to the Roseobacter clade, and dddY is limited to several microaerophilic genera. The remarkable diversity of these enzymes suggests that they have evolved in different environments, to address different needs and conditions, and emphesizes the importance of DMSP in the marine environment.

A second DMSP cleavage pathway, catalyzed by the dddD-encoded dimethylsulfoniopropanoate:acyl-CoA transferase, is described in dimethylsulfoniopropanoate degradation II (cleavage).
